# probable aminotransferase (PA2531)

Organism: Pseudomonas aeruginosa PAO1
General function: biosynthetic process
Specific function: catalytic activity, pyridoxal phosphate binding

## Gene Ontology
Function: catalytic activity; pyridoxal phosphate binding
Process: biosynthetic process